Reaction: [Protein]-S-(long-chain-acyl)-L-cysteine + NADPH = NADP(+) + an n-alkanal + [Protein]-L-cysteine
Not balanced or not checked.
Compounds:
- [Protein]-S-(long-chain-acyl)-L-cysteine (MNXM10583; keggC:C03371), C7H9N2O3S*3, charge 0, SMILES [*]CCC(=O)SC[C@H](NC([*])=O)C(=O)N[*]
- NADPH (MNXM738702; chebi:57783), C21H26N7O17P3, charge -4, SMILES NC(=O)C1=CN([C@@H]2O[C@H](COP(=O)([O-])OP(=O)([O-])OC[C@H]3O[C@@H](N4C=NC5=C4N=CN=C5N)[C@H](OP(=O)([O-])[O-])[C@@H]3O)[C@@H](O)[C@H]2O)C=CC1
- NADP(+) (MNXM5; chebi:58349), C21H25N7O17P3, charge -3, SMILES NC(=O)C1=CC=C[N+]([C@@H]2O[C@H](COP(=O)([O-])OP(=O)([O-])OC[C@H]3O[C@@H](N4C=NC5=C4N=CN=C5N)[C@H](OP(=O)([O-])[O-])[C@@H]3O)[C@@H](O)[C@H]2O)=C1
- an n-alkanal (MNXM726972; chebi:12834), C3H5O*, charge 0, SMILES [*]CCC=O
- [Protein]-L-cysteine (MNXM73306; keggC:C02743), C4H6N2O2S*2, charge 0, SMILES [*]NC(=O)[C@H](CS)NC([*])=O

The same reaction in each source database:
- KEGG: Long-chain aldehyde + [Protein]-L-cysteine + NADP+ <=> [Protein]-S-(long-chain-acyl)-L-cysteine + NADPH + H+

Names: long-chain-aldehyde:NADP+ oxidoreductase (protein thioester-forming); long-chain-fatty-acyl-CoA reductase
EC numbers: 1.2.1.50 (long-chain-fatty-acyl-CoA reductase)
Source identifiers: KEGG R10549
MetaNetX MNXR113880
